Ortholog: phosphatidylinositol N-acetylglucosaminyltransferase subunit Y
KEGG ortholog K11001
Symbol: PIGY

[Reactions catalysed]
- UDP-N-acetyl-D-glucosamine + 1-Phosphatidyl-D-myo-inositol <=> UDP + G00143 (R05916)

[Pathways]
- Glycosylphosphatidylinositol (GPI)-anchor biosynthesis (map00563)
- Metabolic pathways (map01100)

[Modules]
- GPI-anchor biosynthesis, core oligosaccharide (M00065)

[Diseases]
- Hyperphosphatasia with mental retardation syndrome (H01488)
- Inherited glycosylphosphatidylinositol deficiencies (H01489)

[Functional classification]
- Glycosyltransferase reactions [br08203.html] > N-Acetylglucosaminyltransferase reactions

[Genes in model organisms]
- Homo sapiens (human): PIGY
- Mus musculus (house mouse): Pigyl
- Rattus norvegicus (rat): Pigy

[References]
- Murakami Y et al. The initial enzyme for glycosylphosphatidylinositol biosynthesis requires PIG-Y, a seventh component. Mol Biol Cell 16:5236-46 (2005) PMID:16162815
